Amino Acids and Derivatives (pathway)

ModelSEED model template for archaea, version 6. Each reaction is followed by the functional roles that bring it into a model.

NAD + CoA + 3-Oxo-2-methylpropanoate <=> NADH + CO2 + Propionyl-CoA (rxn00671; conditional)
  requires: Methylmalonate-semialdehyde dehydrogenase [inositol] (EC 1.2.1.27) OR Methylmalonate-semialdehyde dehydrogenase (EC 1.2.1.27)
FADH2 + Methacrylyl-CoA => FAD + H+ + Isobutyryl-CoA (rxn01924; conditional)
  requires: Branched-chain acyl-CoA dehydrogenase (EC 1.3.99.12) OR Probable acyl-CoA dehydrogenase (EC 1.3.99.3)
ALCTT <=> 2-Oxo-3-hydroxyisovalerate (rxn02187; conditional)
  requires: Ketol-acid reductoisomerase (EC 1.1.1.86)
FADH2 + Tiglyl-CoA => FAD + H+ + 2-Methylbutyryl-CoA (rxn02270; conditional)
  requires: Branched-chain acyl-CoA dehydrogenase (EC 1.3.99.12) OR Probable acyl-CoA dehydrogenase (EC 1.3.99.3)
2-Oxoglutarate + 4-Hydroxy-L-glutamate <=> L-Glutamate + 4-Hydroxy-2-oxoglutarate (rxn02339; conditional)
  requires: 4-hydroxyglutamate transaminase (EC 2.6.1.23)
CoA + Pyruvate + Oxidizedferredoxin => CO2 + Acetyl-CoA + H+ + Reducedferredoxin (rxn05938; conditional)
Homocysteine + S-Methyl-L-methionine <=> 2 L-Methionine + H+ (rxn08703; conditional)
  requires: Homocysteine S-methyltransferase (EC 2.1.1.10)
H2O [cytosol] + ATP [cytosol] + L-Methionine [extracellular] => ADP [cytosol] + Phosphate [cytosol] + L-Methionine [cytosol] + H+ [cytosol] (rxn05219; conditional)
  requires: Methionine ABC transporter substrate-binding protein AND Methionine ABC transporter permease protein AND RTX toxin transporter, ATP-binding protein AND Methionine ABC transporter ATP-binding protein
Acetyl-CoA + Spermidine => CoA + H+ + N1-Acetylspermidine (rxn09264; conditional)
  requires: Spermidine N1-acetyltransferase (EC 2.3.1.57)
Acetyl-CoA + Spermidine => CoA + H+ + N8-Acetylspermidine (rxn09265; conditional)
  requires: Spermidine N1-acetyltransferase (EC 2.3.1.57)
L-Serine + Homocysteine <=> H2O + Cystathionine (rxn00953; conditional)
  requires: Cystathionine beta-synthase (EC 4.2.1.22)
O2 + L-Phenylalanine + Tetrahydrobiopterin => L-Tyrosine + 4a-Hydroxytetrahydrobiopterin (rxn04989; conditional)
  requires: Phenylalanine-4-hydroxylase (EC 1.14.16.1)
H+ [extracellular] + L-Tyrosine [extracellular] <=> H+ [cytosol] + L-Tyrosine [cytosol] (rxn05301; conditional)
  requires: Aromatic amino acid transport protein aroP OR Tyrosine-specific transport protein
H2O [cytosol] + ATP [cytosol] + L-Lysine [extracellular] => ADP [cytosol] + Phosphate [cytosol] + L-Lysine [cytosol] + H+ [cytosol] (rxn05151; conditional)
  requires: (Lysine-arginine-ornithine-binding periplasmic protein precursor (TC 3.A.1.3.1) AND Lysine-arginine-ornithine-binding ABC transporter, substrate-binding protein ArgT (TC 3.A.1.3.1)) OR (Histidine ABC transporter, permease protein HisQ (TC 3.A.1.3.1) AND Histidine ABC transporter, permease protein HisM (TC 3.A.1.3.1) AND Histidine ABC transporter, ATP-binding protein HisP (TC 3.A.1.3.1) AND Histidine ABC transporter, substrate-binding protein HisJ (TC 3.A.1.3.1) AND Histidine ABC transporter, histidine-binding periplasmic protein precursor HisJ (TC 3.A.1.3.1))
H2O [cytosol] + ATP [cytosol] + Sulfate [extracellular] => ADP [cytosol] + Phosphate [cytosol] + Sulfate [cytosol] + H+ [cytosol] (rxn05153; conditional)
  requires: Sulfate transporter, CysZ-type OR (Sulfate transport system permease protein CysT AND Sulfate transport system permease protein CysW AND Sulfate and thiosulfate import ATP-binding protein CysA (EC 3.6.3.25) AND Sulfate and thiosulfate binding protein CysP)
Sulfate [extracellular] + H+ [extracellular] <=> Sulfate [cytosol] + H+ [cytosol] (rxn05651; conditional)
  requires: Sulfate permease, Pit-type OR Sulfate permease
H2O + ATP + GTP + Sulfate => Phosphate + PPi + GDP + H+ + APS (rxn09240; conditional)
  requires: Sulfate adenylyltransferase subunit 1 (EC 2.7.7.4) AND Sulfate adenylyltransferase subunit 2 (EC 2.7.7.4)
APS + trdrd => AMP + H+ + Sulfite + trdox (rxn05256; conditional)
  requires: Adenylyl-sulfate reductase [thioredoxin] (EC 1.8.4.10) AND Phosphoadenylyl-sulfate reductase [thioredoxin] (EC 1.8.4.8)
H2O [cytosol] + ATP [cytosol] + L-Arginine [extracellular] => ADP [cytosol] + Phosphate [cytosol] + L-Arginine [cytosol] + H+ [cytosol] (rxn05154; conditional)
  requires: Arginine ABC transporter, ATP-binding protein ArtP AND Arginine ABC transporter, periplasmic arginine-binding protein ArtI AND Arginine ABC transporter, substrate-binding protein ArtJ AND Arginine ABC transporter, substrate-binding protein ArtI AND Arginine ABC transporter, permease protein ArtQ AND Arginine/ornithine ABC transporter, permease protein AotM AND Arginine ABC transporter, permease protein ArtM AND Arginine/ornithine ABC transporter, permease protein AotQ AND Arginine/ornithine ABC transporter, substrate-binding protein AotJ AND Arginine ABC transporter, periplasmic arginine-binding protein ArtJ AND Arginine/ornithine ABC transporter, ATP-binding protein AotP AND Arginine/ornithine ABC transporter, periplasmic arginine/ornithine binding protein
L-Arginine [extracellular] + H+ [extracellular] <=> L-Arginine [cytosol] + H+ [cytosol] (rxn05303; conditional)
  requires: Arginine permease RocE
H2O [cytosol] + ATP [cytosol] + Ornithine [extracellular] => ADP [cytosol] + Phosphate [cytosol] + Ornithine [cytosol] + H+ [cytosol] (rxn05156; conditional)
  requires: Arginine/ornithine ABC transporter, periplasmic arginine/ornithine binding protein AND Histidine ABC transporter, permease protein HisQ (TC 3.A.1.3.1) AND Histidine ABC transporter, permease protein HisM (TC 3.A.1.3.1) AND Histidine ABC transporter, ATP-binding protein HisP (TC 3.A.1.3.1) AND Histidine ABC transporter, substrate-binding protein HisJ (TC 3.A.1.3.1) AND Arginine/ornithine ABC transporter, permease protein AotM AND Arginine/ornithine ABC transporter, permease protein AotQ AND Arginine/ornithine ABC transporter, substrate-binding protein AotJ AND Histidine ABC transporter, histidine-binding periplasmic protein precursor HisJ (TC 3.A.1.3.1) AND Arginine/ornithine ABC transporter, ATP-binding protein AotP AND Lysine-arginine-ornithine-binding periplasmic protein precursor (TC 3.A.1.3.1) AND Lysine-arginine-ornithine-binding ABC transporter, substrate-binding protein ArgT (TC 3.A.1.3.1)
H2O [cytosol] + ATP [cytosol] + L-Histidine [extracellular] => ADP [cytosol] + Phosphate [cytosol] + H+ [cytosol] + L-Histidine [cytosol] (rxn05164; conditional)
  requires: Histidine ABC transporter, permease protein HisQ (TC 3.A.1.3.1) AND Histidine ABC transporter, permease protein AND Histidine ABC transporter, substrate-binding protein AND Histidine ABC transporter, histidine-binding protein (TC 3.A.1) AND Histidine ABC transporter, permease protein HisM (TC 3.A.1.3.1) AND Histidine ABC transporter, ATP-binding protein HisP (TC 3.A.1.3.1) AND Histidine, proline, and proline betaine ABC transporter, substrate-binding protein HutV AND Histidine ABC transporter, ATP-binding protein AND Histidine, proline, and proline betaine ABC transporter, permease protein HutW AND Histidine ABC transporter, substrate-binding protein HisJ (TC 3.A.1.3.1) AND Histidine, proline, and proline betaine ABC transporter, substrate-binding protein HutX AND Histidine ABC transporter, permease protein (TC 3.A.1) AND Histidine ABC transporter, histidine-binding periplasmic protein precursor HisJ (TC 3.A.1.3.1) AND Histidine transport ATP-binding protein HisP (TC 3.A.1.3.1) AND Lysine-arginine-ornithine-binding ABC transporter, substrate-binding protein ArgT (TC 3.A.1.3.1)
H2O [cytosol] + ATP [cytosol] + H2S2O3 [extracellular] => ADP [cytosol] + Phosphate [cytosol] + H+ [cytosol] + H2S2O3 [cytosol] (rxn05176; conditional)
  requires: Sulfate and thiosulfate import ATP-binding protein CysA (EC 3.6.3.25) AND Sulfate and thiosulfate binding protein CysP
H2S2O3 + O-Acetyl-L-serine + trdrd => Acetate + H+ + Sulfite + L-Cysteine + trdox (rxn05733; conditional)
  requires: Cysteine synthase (EC 2.5.1.47)
H2O [cytosol] + ATP [cytosol] + D-Methionine [extracellular] => ADP [cytosol] + Phosphate [cytosol] + H+ [cytosol] + D-Methionine [cytosol] (rxn05183; conditional)
  requires: RTX toxin transporter, ATP-binding protein AND Methionine ABC transporter permease protein AND Methionine ABC transporter substrate-binding protein
L-Proline [extracellular] + Na+ [extracellular] <=> L-Proline [cytosol] + Na+ [cytosol] (rxn05221; conditional)
  requires: Sodium/proline symporter OR Proline/sodium symporter PutP (TC 2.A.21.2.1)
H+ [extracellular] + L-Proline [extracellular] <=> H+ [cytosol] + L-Proline [cytosol] (rxn05638; conditional)
H+ [extracellular] + L-Threonine [extracellular] <=> H+ [cytosol] + L-Threonine [cytosol] (rxn05300; conditional)
  requires: L-threonine transporter, anaerobically inducible
L-Phenylalanine [extracellular] + H+ [extracellular] <=> L-Phenylalanine [cytosol] + H+ [cytosol] (rxn05306; conditional)
  requires: (Aromatic amino acid transport protein aroP AND Phenylalanine-specific permease) OR Aromatic amino acid transport protein aroP
L-Serine [extracellular] + H+ [extracellular] <=> L-Serine [cytosol] + H+ [cytosol] (rxn05307; conditional)
  requires: D-serine/D-alanine/glycine transporter OR Serine transporter
H+ [extracellular] + D-Alanine [extracellular] <=> H+ [cytosol] + D-Alanine [cytosol] (rxn05494; conditional)
  requires: Sodium:alanine symporter family protein OR (D-alanine glycine permease DagA AND D-serine/D-alanine/glycine transporter)
H2O [cytosol] + ATP [cytosol] + L-Methionine S-oxide [extracellular] => ADP [cytosol] + Phosphate [cytosol] + H+ [cytosol] + L-Methionine S-oxide [cytosol] (rxn05613; conditional)
  requires: RTX toxin transporter, ATP-binding protein AND Methionine ABC transporter permease protein AND Methionine ABC transporter substrate-binding protein
H2O [cytosol] + ATP [cytosol] + L-methionine R-oxide [extracellular] => ADP [cytosol] + Phosphate [cytosol] + H+ [cytosol] + L-methionine R-oxide [cytosol] (rxn05614; conditional)
  requires: RTX toxin transporter, ATP-binding protein AND Methionine ABC transporter permease protein AND Methionine ABC transporter substrate-binding protein
H+ [extracellular] + D-Serine [extracellular] <=> H+ [cytosol] + D-Serine [cytosol] (rxn05649; conditional)
  requires: D-serine/D-alanine/glycine transporter
L-Tryptophan [extracellular] + H+ [extracellular] <=> L-Tryptophan [cytosol] + H+ [cytosol] (rxn05663; conditional)
  requires: Tryptophan-specific transport protein OR Substrate-specific component TrpP of tryptophan ECF transporter OR Aromatic amino acid transport protein aroP OR Low affinity tryptophan permease
H+ [extracellular] + Putrescine [extracellular] => H+ [cytosol] + Putrescine [cytosol] (rxn05687; conditional)
  requires: Putrescine/proton symporter, putrescine/ornithine antiporter PotE OR Low-affinity putrescine importer PlaP OR Putrescine importer